Pathway figure: Mechanism and pathway map of the prostate cancer (modified based on KEGG database)
Paper: Current Stem Cell Biomarkers and Their Functional Mechanisms in Prostate Cancer. Kaile Zhang, et al. Int J Mol Sci. 2016 Jul;17(7):1163. PMC4964535, F1
Candidate Homo sapiens genes, from OCR of the figure and alias matching: AR, CD44, CDK2, BAD, PTEN, HGF, MDM2, TGM2, BCL2, FRK, EZH2, SOX2, NANOG
Candidate Mus musculus genes, from OCR of the figure and alias matching: Ar, Cd44, Cdk2, Bad, Pten, Hgf, Mdm2, tp, Tgm2, ras, Bcl2, Frk, tor, Ezh2, Sox2, Nanog

Caption: The mechanism and pathway map of the prostate cancer (modified based on KEGG database). Solid line between genes/molecules indicates direct regulation, while dashed lines indicates possible indirect regulation. Circle indicates a group of similar molecules (instead of a specific one). Biomarkers discussed in this review are highlighted in orange and in bold font, related molecules that are newly discovered are in yellow. Classic biomarkers included in KEGG prostate cancer pathway are highlighted in green. Key regulators in classical pathways involved in PCa are displayed in red (e.g., NKX3.1, PTEN, AR).
